Pathway figure: Canonical NFKB activation by TCR/CD28 and HTLV1 Tax
Paper: NF-κB as a target for oncogenic viruses. Shao-Cong Sun, et al. Curr Top Microbiol Immunol. ;349:10.1007/82_2010_108. PMC3855473, F1
Candidate Homo sapiens genes, from OCR of the figure and alias matching: CD28, MALT1, PIN1, TAB2, TAB1, REL

Caption: Canonical NF-κB activation by TCR/CD28 and HTLV1 Tax. Canonical NF-κB activation by the T-cell receptor (TCR) and CD28 costimulatory molecule involves transient assembly of an intermediate signaling complex composed of Carma1, Bcl10, and Malt1. This so-called CBM complex is also associated with the ubiquitin-conjugating enzyme (E2) Ubc13/Uev1 and a yet-to-be characterized E3 ubiquitin ligase. Within this signaling complex, Bcl10 and probably also Malt1 are conjugated with K63-linked ubiquitin chains that function as a platform to recruit the IKK and Tak1 complexes for their activation. Tax forms a stable complex with IKK and Tak1 and thereby persistently activates these kinases and NF-κB. This viral pathway involves K63 type of ubiquitination of Tax, although how ubiquitination regulates the Tax-specific NF-κB signaling is less clear. Ubiquitination, and possibly Pin1-mediated isomerization, of Tax may facilitate the binding of Tax to NEMO. It is also possible that Tax ubiquitination facilitates its binding by the Tak1 complex via the ubiquitin-association function of Tab2.
